glucose-6-phosphate dehydrogenase [NAD(P)(+)]
Rhea reaction RHEA:38215

Enzyme classification: EC 1.1.1.363, glucose-6-phosphate dehydrogenase [NAD(P)(+)]; EC 1.1.1.388, glucose-6-phosphate dehydrogenase (NAD(+))
Equation: D-glucose 6-phosphate + NAD(+) = 6-phospho-D-glucono-1,5-lactone + NADH + H(+)
Left side:
- D-glucose 6-phosphate [D-glucopyranose 6-phosphate(2−)]: CHEBI:61548; formula C6H11O9P, charge -2; SMILES O=P([O-])([O-])OC[C@H]1OC(O)[C@H](O)[C@@H](O)[C@@H]1O
- NAD(+) [NAD(1−)]: CHEBI:57540; formula C21H26N7O14P2, charge -1; SMILES NC(=O)c1ccc[n+]([C@@H]2O[C@H](COP(=O)([O-])OP(=O)([O-])OC[C@H]3O[C@@H](n4cnc5c(N)ncnc54)[C@H](O)[C@@H]3O)[C@@H](O)[C@H]2O)c1
Right side:
- 6-phospho-D-glucono-1,5-lactone [6-O-phosphonato-D-glucono-1,5-lactone(2−)]: CHEBI:57955; formula C6H9O9P, charge -2; SMILES O=C1O[C@H](COP(=O)([O-])[O-])[C@@H](O)[C@H](O)[C@H]1O
- NADH [NADH(2−)]: CHEBI:57945; formula C21H27N7O14P2, charge -2; SMILES NC(=O)C1=CN([C@@H]2O[C@H](COP(=O)([O-])OP(=O)([O-])OC[C@H]3O[C@@H](n4cnc5c(N)ncnc54)[C@H](O)[C@@H]3O)[C@@H](O)[C@H]2O)C=CC1
- H(+) [hydron]: CHEBI:15378; formula H, charge 1; SMILES [H+]
Reaction SMILES (left to right): O=P([O-])([O-])OC[C@H]1OC(O)[C@H](O)[C@@H](O)[C@@H]1O.NC(=O)C1=CC=C[N+]([C@@H]2O[C@H](COP(=O)([O-])OP(=O)([O-])OC[C@H]3O[C@@H](N4C=NC5=C4N=CN=C5N)[C@H](O)[C@@H]3O)[C@@H](O)[C@H]2O)=C1>>O=C1O[C@H](COP(=O)([O-])[O-])[C@@H](O)[C@H](O)[C@H]1O.NC(=O)C1=CN([C@@H]2O[C@H](COP(=O)([O-])OP(=O)([O-])OC[C@H]3O[C@@H](N4C=NC5=C4N=CN=C5N)[C@H](O)[C@@H]3O)[C@@H](O)[C@H]2O)C=CC1.[H+]
Status: approved, chemically balanced.
Gene Ontology function: GO:0004022 alcohol dehydrogenase (NAD+) activity
Cross-references: MetaCyc RXN-14819; MetaCyc RXN-16652
Specific form of: a secondary alcohol + NAD(+) = a ketone + NADH + H(+) (RHEA:10740)

Enzymes curated in Swiss-Prot (6 proteins, 6 organisms):
- Haloferax volcanii (strain ATCC 29605 / DSM 3757 / JCM 8879 / NBRC 14742 / NCIMB 2012 / VKM B-1768 / DS2) (Halobacterium volcanii): azf, NAD-dependent glucose-6-phosphate dehydrogenase (D4GS48; experimental; PMID:25836736)
- Leuconostoc mesenteroides: zwf, Glucose-6-phosphate 1-dehydrogenase (P11411; experimental; PMID:11106478, PMID:11106479, PMID:1304341, PMID:4396688, PMID:9485426)
- Mus musculus (Mouse): H6pd, GDH/6PGL endoplasmic bifunctional protein (Q8CFX1; physiological direction left-to-right; experimental; PMID:4169027)
- Pseudomonas aeruginosa (strain ATCC 15692 / DSM 22644 / CIP 104116 / JCM 14847 / LMG 12228 / 1C / PRS 101 / PAO1): zwf, Glucose-6-phosphate 1-dehydrogenase (O68282; experimental; PMID:9537370)
- Homo sapiens (Human): H6PD, GDH/6PGL endoplasmic bifunctional protein (O95479; physiological direction left-to-right; by similarity)
- Oryctolagus cuniculus (Rabbit): H6PD, GDH/6PGL endoplasmic bifunctional protein (P56201; physiological direction left-to-right; by similarity)

Literature: PMID:4169027, PMID:8179320, PMID:4396688, PMID:9485426, PMID:25836736
